Pantothenate and CoA biosynthesis in Clostridioides difficile 630
Subsystem of Larocque2014 - Metabolic reconstruction of Clostridium difficile pathogenic strain 630 (iMLTC806cdf) (BioModels MODEL1409240004), a genome-scale metabolic model of Clostridioides difficile 630. It holds 19 reactions.

- acetate + acetoacetyl-CoA → acetyl-CoA + acetoacetate in the cytosol. acetate CoA-transferase (EC 2.8.3.8), no gene assigned.
- glutaryl-CoA + FAD → FADH2 + glutaconyl-CoA in the cytosol. glutaryl-CoA dehydrogenase (EC 1.3.99.32), no gene assigned.
- N-((R)-pantothenoyl)-L-cysteine ⇌ CO2 + pantetheine in the cytosol. N-((R)-pantothenoyl)-L-cysteine carboxy-lyase (EC 4.1.1.30), no gene assigned.
- ATP + pantetheine → ADP + 4'-phosphopantetheine in the cytosol. ATP:pantetheine 4'-phosphotransferase (EC 2.7.1.33), no gene assigned.
- ATP + 4'-phosphopantetheine → diphosphate + dephospho-CoA in the cytosol. pantetheine-phosphate adenylyltransferase (EC 2.7.7.3), no gene assigned.
- ATP + dephospho-CoA → CoA + ADP in the cytosol. dephospho-CoA kinase (EC 2.7.1.24), no gene assigned.
- 2-acetolactate + CO2 ⇌ 2 pyruvate in the cytosol. 2-acetolactate pyruvate-lyase (carboxylating) (EC 2.2.1.6), no gene assigned.
- ATP + N-((R)-pantothenoyl)-L-cysteine → ADP + R-4'-phosphopantothenoyl-L-cysteine in the cytosol. ATP:N-((R)-pantothenoyl)-L-cysteine 4-phosphotransferase (EC 2.7.1.33), no gene assigned.
- R-4'-phosphopantothenoyl-L-cysteine → CO2 + 4'-phosphopantetheine in the cytosol. phosphopantothenoylcysteine decarboxylase (EC 4.1.1.36), no gene assigned.
- H2O + 5,10-methylenetetrahydrofolate + 2-oxoisovalerate → tetrahydrofolate + 2-dehydropantoate in the cytosol. 3-methyl-2-oxobutanoate hydroxymethyltransferase (EC 2.1.2.11), no gene assigned.
- 2-dehydropantoate ⇌ formaldehyde + 2-oxoisovalerate in the cytosol. 2-dehydropantoate formaldehyde-lyase (EC 2.1.2.11), no gene assigned.
- H+ + NADPH + 2-dehydropantoate → NADP+ + (R)-pantoate in the cytosol. 2-dehydropantoate reductase (EC 1.1.1.169), no gene assigned.
- ATP + beta-alanine + (R)-pantoate → H+ + diphosphate + AMP + (R)-pantothenate in the cytosol. pantoate--beta-alanine ligase (EC 6.3.2.1), no gene assigned.
- ATP + (R)-pantothenate → ADP + D-4'-phosphopantothenate in the cytosol. pantothenate kinase (EC 2.7.1.33), no gene assigned.
- ATP + L-cysteine + D-4'-phosphopantothenate → diphosphate + AMP + R-4'-phosphopantothenoyl-L-cysteine in the cytosol. D-4'-phosphopantothenate:L-cysteine ligase (EC 6.3.2.5), no gene assigned.
- CTP + L-cysteine + D-4'-phosphopantothenate → CMP + diphosphate + R-4'-phosphopantothenoyl-L-cysteine in the cytosol. phosphopantothenate-cysteine ligase (EC 6.3.2.5), no gene assigned.
- H2O + holo[acp] → apo[acp] + 4'-phosphopantetheine in the cytosol. [acyl-carrier-protein] phosphodiesterase (EC 3.1.4.14), no gene assigned.
- CoA + apo[acp] → adenosine 3',5'-bisphosphate + holo[acp] in the cytosol. holo-[acyl-carrier-protein] synthase (EC 2.7.8.7), no gene assigned.
- H+ + holo[acp] + malonyl-CoA → CoA + malonyl[acp] in the cytosol. malonyl CoA-acyl carrier protein transacylase (EC 2.3.1.39), no gene assigned.